Charcoal
Rattus norvegicus, Comparative Toxicogenomics Database, MeSH D002606

Interactions in context:
- Charcoal inhibits the reaction [deoxynivalenol results in increased expression of FAS protein] (PMID 26115597)
- Charcoal inhibits the reaction [deoxynivalenol results in increased expression of GPT protein] (PMID 26115597)
- Charcoal inhibits the reaction [deoxynivalenol results in increased expression of TNF mRNA] (PMID 26115597)
- Charcoal inhibits the reaction [deoxynivalenol results in increased expression of TNF protein] (PMID 26115597)

Effects on cell and tissue processes:
- Charcoal inhibits the reaction [deoxynivalenol results in increased cellular response to DNA damage stimulus], in Liver (PMID 26115597)
- Charcoal inhibits the reaction [deoxynivalenol results in decreased glutathione biosynthetic process], in Liver (PMID 26115597)
- Charcoal inhibits the reaction [deoxynivalenol results in increased lipid catabolic process], in Liver (PMID 26115597)
